DDT (D-dopachrome tautomerase)
Signalling relations curated in SPIKE. Organism: Homo sapiens.

- Interacts with: VHL (Y2H) [PMID 17145710]; EIF1B (Y2H) [PMID 17145710]; DSTYK (Y2H) [PMID 17145710, 17353931]; IKBKE (Y2H) [PMID 17145710]; HLA-B (Y2H) [PMID 17145710]